MNXR169060: bile-acid 7alpha-dehydratase

Reaction: 7alpha-hydroxy-3-oxochol-4-en-24-oate (MNXM29541) = 3-oxochola-4,6-dien-24-oate (MNXM36743) + H2O (WATER)
Mass and charge balanced.
Compounds:
- 7alpha-hydroxy-3-oxochol-4-en-24-oate (MNXM29541; chebi:87747), C24H35O4, charge -1, SMILES C[C@H](CCC(=O)[O-])[C@H]1CC[C@H]2[C@@H]3[C@H](O)CC4=CC(=O)CC[C@]4(C)[C@H]3CC[C@]12C
- 3-oxochola-4,6-dien-24-oate (MNXM36743; chebi:87748), C24H33O3, charge -1, SMILES C[C@H](CCC(=O)[O-])[C@H]1CC[C@H]2[C@@H]3C=CC4=CC(=O)CC[C@]4(C)[C@H]3CC[C@]12C
- H2O (WATER; mnx:WATER), H2O, charge 0, SMILES [H]O[H]
EC numbers: 4.2.1.106 (bile-acid 7alpha-dehydratase)

The same reaction in each source database:
- MetaCyc RXN-21339: 7alpha-hydroxy-3-oxochol-4-enoate => 3-oxochol-4,6-dienoate + H2O
- Rhea 47548: 7alpha-hydroxy-3-oxochol-4-en-24-oate = 3-oxochola-4,6-dien-24-oate + H2O
